nitrate reduction VII (denitrification)

Organisms with evidence: Escherichia coli K-12, Stutzerimonas stutzeri, Cupriavidus necator, Candidatus Kuenenia stuttgartensis, Candidatus Jettenia caeni, Methylomonas methanica MC09, Nitrosomonas europaea, Haloarcula marismortui, Cupriavidus necator H16
Source: MetaCyc
The source copy stores no step order; order and directions below are inferred from shared metabolites.

Steps:
1. nitrate [out] + nitrite => nitrate + nitrite [out] (TRANS-RXN0-239)
   enzyme: nitrate:nitrite antiporter [Escherichia coli], encoded by narU (b1469), narK (b1223)
   follows step 2
2. an electron-transfer quinol + nitrate + 2 H+ <=> an electron-transfer quinone + 2 H+ [out] + nitrite + H2O (EC 1.7.5.1; RXN-11236)
   enzyme: nitrate reductase [Pseudomonas stutzeri], encoded by narH (A4VHZ3) + narG (A4VHZ2) + narI (A4VHZ5); cofactors: bis(guanylyl molybdopterin) cofactor, a [3Fe-4S] iron-sulfur cluster, heme b, a [4Fe-4S] iron-sulfur cluster; inhibited by azide (competitive), hydrogen cyanide (competitive); located in membrane
3. nitrite + a reduced c-type cytochrome + 2 H+ => nitric oxide + H2O + an oxidized c-type cytochrome (EC 1.7.2.1; NITRITE-REDUCTASE-CYTOCHROME-RXN)
   enzyme: nitrite reductase (NO-forming) [Cupriavidus necator], encoded by nirS (Q44012); inhibited by diethyldithiocarbamate; located in periplasm (sensu Gram-negative Bacteria)
   enzyme: nitrite reductase [Candidatus Kuenenia stuttgartiensis], encoded by nirS (Q1Q4F5)
   enzyme: nitrite reductase [planctomycete KSU-1], encoded by nirK (I3IR93); cofactors: Cu2+
   enzyme: nitrite reductase [Methylomonas methanica], encoded by nirS (F9ZZH2)
   enzyme: nitrite reductase, gene not recorded (protein nitrite reductase large subunit + nitrite reductase small subunit); cofactors: Cu2+; inhibited by hydrogen cyanide, diethyldithiocarbamate
   enzyme: nitrite reductase (NO-forming) [Nitrosomonas europaea], encoded by nirK (A0FK10); inhibited by diethyldithiocarbamate; located in periplasm (sensu Gram-negative Bacteria)
   enzyme: nitrite reductase [Haloarcula marismortui], encoded by nirK (Q5UYQ0;Q5UYQ0)
   follows step 1
4. 2 nitric oxide + a menaquinol => nitrous oxide + a menaquinone + H2O (EC 1.7.5.2; RXN-12129)
   enzyme: nitric oxide reductase [Ralstonia eutropha], encoded by norB (Q7WX97), norZ (O30375); located in inner membrane (sensu Gram-negative Bacteria)
5. 2 reduced c-type cytochrome + nitrous oxide + 2 H+ => 2 oxidized c-type cytochrome + H2O + N2 (EC 1.7.2.4; RXN-12130)
   enzyme: nitrous-oxide reductase [Cupriavidus necator], encoded by nosZ (PHG252); cofactors: Cu2+
   enzyme: nitrous oxide reductase [Pseudomonas stutzeri], encoded by nosZ (P19573); cofactors: Cu2+; inhibited by nitric oxide, carbon monoxide, acetylene, azide, hydrogen cyanide, dithionite; located in periplasm (sensu Gram-negative Bacteria)

Genes (10): narU, narK, narH, narG, narI, nirS, nirK, norB, norZ, nosZ

Identifier: PWY-6748
Synonyms: denitrification; nitrate respiration
Pathway class: Anaerobic Respiration; Denitrification; Nitrate Reduction
Expected taxonomic range: Bacteria
Key reactions: nitrous oxide reductase; nitric oxide reductase (menaquinol)
